# non-canonical poly(A) RNA polymerase PAPD5/7
KEGG ortholog K03514
Symbol: PAPD5_7, TRF4
EC: 2.7.7.19

[Pathways]
- RNA degradation (map03018)

[Functional classification]
- KEGG Orthology (KO) > Brite Hierarchies > Protein families: genetic information processing > Messenger RNA biogenesis
- KEGG Orthology (KO) > Brite Hierarchies > Protein families: genetic information processing > Transfer RNA biogenesis
- Enzymes > 2. Transferases > 2.7  Transferring phosphorus-containing groups > 2.7.7  Nucleotidyltransferases > 2.7.7.19  polynucleotide adenylyltransferase
- Messenger RNA biogenesis > Eukaryotic type > mRNA degradation factors > 3'-5' decay > TRAMP complex
- Transfer RNA biogenesis > Eukaryotic type > tRNA degradation factors > TRAMP complex

[Genes in model organisms]
- Homo sapiens (human): TENT4A, TENT4B
- Mus musculus (house mouse): Tent4a, Tent4b
- Drosophila melanogaster (fruit fly): Trf4-1, Trf4-2
- Caenorhabditis elegans (nematode): gld-4
- Saccharomyces cerevisiae (budding yeast): PAP2
- Arabidopsis thaliana (thale cress): AT5G53770
- Rattus norvegicus (rat): Tent4a, Tent4b
- Danio rerio (zebrafish): tent4a, tent4b
- Schizosaccharomyces pombe (fission yeast): cid14
- Oryza sativa japonica (Japanese rice): 4325901

[Cross-references]
- COG: COG5260
- GO: 0004652

[References]
- Rammelt C et al. PAPD5, a noncanonical poly(A) polymerase with an unusual RNA-binding motif. RNA 17:1737-46 (2011) doi:10.1261/rna.2787011
- Ogami K et al. Molecular cloning and characterization of a novel isoform of the non-canonical poly(A) polymerase PAPD7. Biochem Biophys Res Commun 432:135-40 (2013) doi:10.1016/j.bbrc.2013.01.072
